A KEGG ortholog group

[Pathways]
  Flagellar assembly (map02040)

[Functional classification]
  KEGG Orthology (KO) > Brite Hierarchies > Protein families: signaling and cellular processes > Bacterial motility proteins
  Bacterial motility proteins > Flagellar system > Flagellar assembly proteins > Filament

The ortholog described above: flagellar secretion chaperone FliS
KEGG ortholog K02422
Symbol: fliS

[Genes in model organisms]
  Escherichia coli K-12 MG1655: fliS
  Bacillus subtilis subsp. subtilis 168: fliS
  Pseudomonas aeruginosa PAO1: PA1095

[Cross-references]
  COG: COG1516

[References]
  Kawagishi I et al. Subdivision of flagellar region III of the Escherichia coli and Salmonella typhimurium chromosomes and identification of two additional flagellar genes. J Gen Microbiol 138:1051-65 (1992) PMID:1527488
